A drug

## Properties
  Formula: C21H25ClN6O2
  Exact mass: 428.1728
  Mol weight: 428.91

## Efficacy
  Antineoplastic, AKT serine/threonine kinase inhibitor

## Diseases
  Breast cancer (HR positive, HER2 negative, PIK3CA/AKT1/PTEN mutated)

## Targets
  AKT (PKB)

## Pathways of the targets
  PI3K-Akt signaling pathway (hsa04151)
  Pathways in cancer (hsa05200)

## Networks
  Breast cancer (nt06270)

## Metabolism
  Enzyme: CYP3A4, UGT2B7

## Class
  Metabolizing enzyme substrate
  DG01633  CYP3A/CYP3A4 substrate
  DG02913  CYP3A4 substrate
  DG02924  UGT substrate
  DG03190  UGT2B7 substrate

The drug described above: Capivasertib (JAN/USAN)
KEGG drug D11371
Also called: Truqap (TN)

## Classification
  Anatomical Therapeutic Chemical (ATC) classification > L ANTINEOPLASTIC AND IMMUNOMODULATING AGENTS > L01 ANTINEOPLASTIC AGENTS > L01E PROTEIN KINASE INHIBITORS > L01EX Other protein kinase inhibitors > L01EX27 Capivasertib
  USP drug classification > Antineoplastics > Molecular Target Inhibitors > Multitargeted Kinase Inhibitors > Capivasertib
  Therapeutic category of drugs in Japan > 4  Agents affecting cellular function > 42  Antineoplastics > 429  Miscellaneous > 4291  Other Antitumors
  Drug groups > Metabolizing enzyme substrate > DG01633  CYP3A/CYP3A4 substrate > DG02913  CYP3A4 substrate
  Drug groups > Metabolizing enzyme substrate > DG02924  UGT substrate > DG03190  UGT2B7 substrate
  Target-based classification of drugs > Protein kinases > Serine/threonine kinases > AGC group > AKT (PKB)
  New drug approvals in the USA [br08319.html] > New molecular entities and new therapeutic biological products
  New drug approvals in Europe [br08329.html] > European public assessment reports (EPAR) authorised medicine
  New drug approvals in Japan [br08318.html] > Drugs with new active ingredients
  New drug approvals in the USA, Europe and Japan [br08328.html] > Approval dates by FDA, EMA and PMDA
  Drug metabolizing enzymes and transporters [br08309.html] > Drug metabolizing enzymes
  Pharmacogenomic biomarkers [br08341.html] > Somatic variations in targeted cancer therapies

## Comment
  Therapeutic category: 4291
  ATC code: L01EX27
  Product: D11371<JP/US>

## Cross-references
  CAS: 1143532-39-1
  PubChem: 384585349
  PDB-CCD: 0XZ[PDBj]
